TRRAP-BAF53-HAT complex
Homo sapiens, CORUM

TRRAP and BAF53 associate with an up to now not identified histone acetyltransferase activity which does not contain TIP60, TIP49 or TIP48.

Functions: nucleus; DNA topological change; regulation of DNA-templated transcription; protein acetylation; chromosome organization; regulation of RNA biosynthetic process
Purification: anti tag coimmunoprecipitation
Reference: PMID 11839798

Subunits (2):
- TRRAP (transformation/transcription domain associated protein): Transformation/transcription domain-associated protein
- ACTL6A (actin like 6A): Actin-like protein 6A
